Organism: Homo sapiens

Regulation collected from pathway and interaction resources:
- Binding partners, no direction known: SDCBP [HuRI, IntAct; PMID 25416956, 32296183]; SDCBP2 [HuRI, IntAct; PMID 21516116, 25416956, 31515488, 32296183]

Intercellular roles and location: intracellular

Target: CT45A3
Identifier: Q8NHU0
Protein name: Cancer/testis antigen family 45 member A3